MNXR182785: TrnRxn_cpd19075

Reaction: nitrofurantoin (MNXM1136064) [side 1] = nitrofurantoin (MNXM1136064) [side 2]
Mass and charge balanced. Transport between compartments.
Compounds:
- nitrofurantoin (MNXM1136064; chebi:71415), C8H6N4O5, charge 0, SMILES O=C1CN(/N=C/C2=CC=C([N+](=O)[O-])O2)C(=O)N1

The same reaction in each source database:
- ModelSEED rxn39180 (TrnRxn_cpd19075): Nitrofurantoin [inside] = Nitrofurantoin [outside]
